HCMV membrane glycoprotein UL142
KEGG ortholog K21048
Symbol: UL142

Functional classification:
* KEGG Orthology (KO) > Brite Hierarchies > Viral protein families > Viral proteins
* Viral proteins > dsDNA viruses > Human cytomegalovirus (Human herpesvirus 5)

References:
* Wills MR et al. Human cytomegalovirus encodes an MHC class I-like molecule (UL142) that functions to inhibit NK cell lysis. J Immunol 175:7457-65 (2005) doi:10.4049/jimmunol.175.11.7457
* Ashiru O et al. NKG2D ligand MICA is retained in the cis-Golgi apparatus by human cytomegalovirus protein UL142. J Virol 83:12345-54 (2009) doi:10.1128/JVI.01175-09
* Bennett NJ et al. Intracellular sequestration of the NKG2D ligand ULBP3 by human cytomegalovirus. J Immunol 185:1093-102 (2010) doi:10.4049/jimmunol.1000789
